C1c-C5a:*-*:C5a+C8y+O1a-C5a+C8y+O5a
KEGG reaction class RC02730 (atom-type changes at the reaction centre, the different atoms and the matched atoms)

[Substrate-product pairs]
  Benzil / (S)-Benzoin
  Benzil / (R)-Benzoin

[Reactions]
  (S)-Benzoin + NADP+ <=> Benzil + NADPH + H+ (R09932)
  (R)-Benzoin + NADP+ <=> Benzil + NADPH + H+ (R09933)
